benzoyl-CoA biosynthesis

Organisms with evidence: Arabidopsis thaliana col, Catharanthus roseus, Cucumis sativus, Hypericum androsaemum, Nicotiana tabacum, Petunia x hybrida, Streptomyces maritimus
Source: MetaCyc

Reactions in order:
1. cinnamoyl-CoA + H2O <=> 3-hydroxy-3-phenylpropanoyl-CoA (EC 4.2.1.17; RXN-2002)
   enzyme: cinnamoyl-CoA hydratase, gene not recorded
   enzyme: cinnamoyl-CoA hydratase [Streptomyces maritimus], encoded by encI (Q9KHL0)
2. 3-hydroxy-3-phenylpropanoyl-CoA + NAD+ => 3-oxo-3-phenylpropanoyl-CoA + NADH + H+ (EC 1.1.1.35; RXN-2003)
   enzyme: (S)-3-hydroxy-3-phenylpropanoyl-CoA dehydrogenase, gene not recorded
3. 3-oxo-3-phenylpropanoyl-CoA + coenzyme A => benzoyl-CoA + acetyl-CoA (EC 2.3.1.16; RXN-2006)
   enzyme: 3-oxo-3-phenylpropionyl-CoA thiolase, gene not recorded (protein 3-ketoacyl-CoA thiolase)
   enzyme: 3-keto-acyl-CoA-thiolase [Aromatoleum aromaticum], encoded by fadA (Q5P5K2)
   enzyme: 3-oxo-3-phenylpropionyl-CoA thiolase [Streptomyces maritimus], encoded by encJ (Q9KHK9)
   enzyme: 3-keto-acyl-CoA-thiolase [Petunia x hybrida], encoded by KAT1; located in peroxisome

Genes (4): encI, fadA, encJ, KAT1

Identifier: PWY-6458
Synonyms: benzoyl-coenzyme A biosynthesis
Pathway class: Aromatic Compound Biosynthesis
Part of: 3-phenylpropanoate degradation
Expected taxonomic range: Embryophyta; Bacteria
References: PMID 15286288, 12226525, 15326281, 11219576, 19820324, 12502351, 19400653, 12511484

Summary:
General Background

Benzoyl-CoA is an important precursor to a number of different compounds. In plants, volatile benzenoids derived from benzoyl-CoA, such as benzylbenzoate, can serve as aroma compounds [PMID 12226525, 15326281, 15286288] or defense signals [PMID 19400653, 19820324]. Meanwhile, polyketides derived from benzoyl-CoA in bacteria may have antibiotic and other effects [PMID 12502351].

About This Pathway

Following the initial activation of trans-cinnamic acid with CoA in the trans-cinnamoyl-CoA biosynthesis pathway, the three reactions shown in this pathway are expected to share similarities with the β-oxidation process involved in fatty acid metabolism. These reactions, from (E)-cinnamoyl-CoA to benzoyl-CoA will likely require the sequential activities of an enoyl-CoA hydratase, a dehydrogenase, and a thiolase [PMID 15286288].

Enzymes catalyzing two of these steps have been identified in bacteria [PMID 12502351], but the dehydrogenase has not yet been found. In plants, none of the enzymes predicted to participate in this pathway have been cloned or characterized to date, but radiotracer studies provide strong evidence for the existence of this pathway [PMID 11219576].
